Organism: Helicobacter pylori (strain Shi470)

Sub-pathway: glycine from L-serine
Step 1 of 1: Serine hydroxymethyltransferase, gene glyA (HPSH_00930), UniProt B2US14, EC 2.1.2.1
  (6R)-5,10-methylene-5,6,7,8-tetrahydrofolate + glycine + H2O = (6S)-5,6,7,8-tetrahydrofolate + L-serine [RHEA:15481]
  Cofactors: pyridoxal 5'-phosphate
  Location: Cytoplasm
  Evidence for the pathway: by sequence model

Pathway: glycine biosynthesis (amino-acid biosynthesis) in Helicobacter pylori (strain Shi470).
